Alterations in glucose and glutamine metabolism contribute to tumor growth and proliferation
Intersections between mitochondrial sirtuin signaling and tumor cell metabolism. Karina N. Gonzalez Herrera, et al. Crit Rev Biochem Mol Biol. ;50(3):242-255. PMC5889941, F1

Alterations in glucose and glutamine metabolism contribute to tumor growth and proliferation. Rewiring of glucose and glutamine metabolism contribute to synthesis of macromolecules, antioxidants and reducing equivalents. Major enzymes involved in each pathway are highlighted above, and expression or activity of these enzymes tends to be altered in tumor cells to contribute to metabolic reprograming, as described in the text. NEAA, non-essential amino acids; HK, hexokinase; GFAT, glutamine fructose-6-phosphate amidotransferase; PHGDH, phosphoglycerate dehydrogenase; SHMT, serine hydroxymethyltransferase; PK, pyruvate kinase; PDH, pyruvate dehydrogenase; GCL, glutamate-cysteine ligase; GS, glutathione synthase; ME, malic enzyme; ACL, ATP citrate lyase; LDHA, lactate dehydrogenase; GLS, glutaminase; GDH, glutamate dehydrogenase; AST, aspartate aminotransferase; ALT, alanine aminotransferase; GLUT1, glucose transporter type 1; ASCT2, sodium-dependent neutral amino acid transporter type 2; SN2, system N transporter 2; MCT4, monocarboxylate transporter type 4; xCT, cystine/glutamate transporter. (see colour version of this figure at www.informahealthcare.com/bmg).

Text mining of the figure suggests these Homo sapiens genes: PHGDH, LDHA, GLS
Text mining of the figure suggests these Mus musculus genes: Hk, Phgdh, pk, Ldha, gs, Gs, Gls
